MNXR206322: reaction in the MetaNetX namespace

Reaction: 2-Azaniumylethyl (2-hydroxy-3-octadec-9-enoyloxypropyl) phosphate (MNXM1373245) + R total 2 position (MNXM1563867) = 1,2-distearoylphosphatidylethanolamine (MNXM733922) + H2O (WATER)
Not balanced or not checked.
Compounds:
- 2-Azaniumylethyl (2-hydroxy-3-octadec-9-enoyloxypropyl) phosphate (MNXM1373245; chebi:181143), C23H46NO7P, charge 0, SMILES CCCCCCCCC=CCCCCCCCC(=O)OCC(O)COP(=O)([O-])OCC[NH3+]
- R total 2 position (MNXM1563867; vmhM:Rtotal2), CO2*, charge -1, SMILES [*]C(=O)[O-]
- 1,2-distearoylphosphatidylethanolamine (MNXM733922; chebi:47764), C41H82NO8P, charge 0, SMILES CCCCCCCCCCCCCCCCCC(=O)OCC(COP(=O)(O)OCCN)OC(=O)CCCCCCCCCCCCCCCCC
- H2O (WATER; mnx:WATER), H2O, charge 0, SMILES [H]O[H]

The same reaction in each source database:
- VMH PEOLE_HSPLA2: Water + phosphatidylethanolamine => h + R total 2 position + 1-Oleoylglycerophosphoethanolamine (Delta 9)
